Reaction: Extracellular lipopolysaccharide group O:30 with a long O antigen polysaccharide (MNXM1092111) [side 1] = Extracellular lipopolysaccharide group O:30 with a long O antigen polysaccharide (MNXM1092111) [side 2]
Mass and charge balanced. Transport between compartments.
Compounds:
- Extracellular lipopolysaccharide group O:30 with a long O antigen polysaccharide (MNXM1092111; biggM:LPS30__L)

The same reaction in each source database:
- BiGG: Extracellular lipopolysaccharide group O:30 with a long O antigen polysaccharide [model boundary] = Extracellular lipopolysaccharide group O:30 with a long O antigen polysaccharide [extracellular]
- BiGG: Extracellular lipopolysaccharide group O:30 with a long O antigen polysaccharide [extracellular] = Extracellular lipopolysaccharide group O:30 with a long O antigen polysaccharide [periplasm]

Names: Long O-antigen group O:30 export; Long O-antigen group O:30 periplasmic translocase via ABC transporter

Source identifiers: BiGG EX_LPS30__L_e, BiGG LPS30TL
MetaNetX MNXR156497
